# NCOR1-PPARA-SUMO1 complex

Organism: Homo sapiens
Source: CORUM
Cell line: HuH-7 cells
Purification: coimmunoprecipitation
Reference: PMID 19955185

Results show that SUMO-1 modification of PPARA down-regulates its trans-activity through the specific recruitment of corepressor NCOR1 leading to the differential expression of a subset of PPARA target genes. The PPARA ligand GW7647 reduces PPARA SUMOylation.

Subunits (3):
- SUMO1 (small ubiquitin like modifier 1): Small ubiquitin-related modifier 1
- NCOR1 (nuclear receptor corepressor 1): Nuclear receptor corepressor 1
- PPARA (peroxisome proliferator activated receptor alpha): Peroxisome proliferator-activated receptor alpha

Synonyms: NCoR-PPARA-SUMO1 complex
Functions: nucleus; regulation of DNA-templated transcription
